Autophagy in Autoimmune Disease
Autophagy in Autoimmune Disease. Zhen Yang, et al. J Mol Med (Berl). ;93(7):707-717. PMC4486076, F1

Autophagy is modulated by environmental nutrient signals via a signaling pathway dependent on AMP-activated protein kinase (AMPK) and the mammalian (mechanistic) target of rapamycin (mTOR). In the absence of amino acids or in response to other stimuli, mTOR negatively regulates UNC-51–like kinase 1 (ULK1) through direct phosphorylation and destabilization of ULK1 protein, thus acting as a negative regulator of autophagy. Under energy depletion, AMPK negatively regulates mTOR and also directly phosphorylates ULK1, thereby acting as a positive regulator of autophagy. Macroautophagy is regulated by a set of autophagy-related proteins (ATG proteins). During macroautophagy, cytoplasmic constituents are engulfed in an isolation membrane that is elongated mainly through the action of two ubiquitin-like conjugation systems into a double-membraned autophagosome. Autophagosomes fuse with lysosomes to form autolysosomes, resulting in complete degradation of the sequestered cytoplasmic components by lysosomal hydrolases. In the case of microautophagy, cytosolic proteins are directly internalized in single membrane vesicles into lysosome by invaginating, protrusion and/or septation. In CMA, specific cytosolic proteins are transported into lysosomes via a molecular chaperone/receptor complex composed of HSPA8/HSC70 and LAMP-2A (the CMA receptor lysosome-associated membrane protein type-2A).

Possible Homo sapiens genes, matched automatically to the figure's text: AMBRA1, MTOR, ULK1, ULK2, ATG101, ATG13, VMP1, ATG12, ATG10, ATG7, ATG3, ATG5
Possible Mus musculus genes, matched automatically to the figure's text: Ambra1, Mtor, Ulk1, Ulk2, Atg101, Atg13, Vmp1, Atg12, Atg10, Atg7, Atg3, Atg5
